Organism: Bacillus cereus (strain AH187)

Member: Phosphoenolpyruvate carboxykinase (ATP), gene pckA (BCAH187_A4906), UniProt B7HSV7, EC 4.1.1.49
  oxaloacetate + ATP = phosphoenolpyruvate + ADP + CO2 [RHEA:18617]
  Cofactors: Mn(2+)
  Location: Cytoplasm
  Evidence for the pathway: by sequence model
Member: Glucose-6-phosphate isomerase, gene pgi (BCAH187_A5042), UniProt B7HTY6, EC 5.3.1.9
  alpha-D-glucose 6-phosphate = beta-D-fructose 6-phosphate [RHEA:11816]
  Location: Cytoplasm
  Evidence for the pathway: by sequence model
Member: Triosephosphate isomerase, gene tpiA (BCAH187_A5286), UniProt B7HW54, EC 5.3.1.1
  D-glyceraldehyde 3-phosphate = dihydroxyacetone phosphate [RHEA:18585]
  Location: Cytoplasm
  Function: Involved in the gluconeogenesis. Catalyzes stereospecifically the conversion of dihydroxyacetone phosphate (DHAP) to D-glyceraldehyde-3-phosphate (G3P).
  Evidence for the pathway: by sequence model

Pathway: gluconeogenesis (carbohydrate biosynthesis) in Bacillus cereus (strain AH187).
